Left side:
- N-terminal N,N-dimethyl-L-seryl-L-prolyl-L-lysyl-[protein]: GENERIC:13972; reactive part N-terminal N,N-dimethyl-L-seryl-L-prolyl-L-lysyl residue (CHEBI:138316)
- S-adenosyl-L-methionine [S-adenosyl-L-methionine zwitterion]: CHEBI:59789; formula C15H23N6O5S, charge 1; SMILES C[S+](CC[C@H]([NH3+])C(=O)[O-])C[C@H]1O[C@@H](n2cnc3c(N)ncnc32)[C@H](O)[C@@H]1O
Right side:
- N-terminal N,N,N-trimethyl-L-seryl-L-prolyl-L-lysyl-[protein]: GENERIC:13973; reactive part N-terminal N,N,N-trimethyl-L-seryl-L-prolyl-L-lysine residue (CHEBI:138317)
- S-adenosyl-L-homocysteine [S-adenosyl-L-homocysteine zwitterion]: CHEBI:57856; formula C14H20N6O5S, charge 0; SMILES Nc1ncnc2c1ncn2[C@@H]1O[C@H](CSCC[C@H]([NH3+])C(=O)[O-])[C@@H](O)[C@H]1O
- H(+) [hydron]: CHEBI:15378; formula H, charge 1; SMILES [H+]
Reaction SMILES (left to right): *C(=O)[C@H](CCCC[NH3+])NC(=O)[C@@H]1CCCN1C(=O)[C@H](CO)[NH+](C)C.C[S+](CC[C@H]([NH3+])C(=O)[O-])C[C@H]1O[C@@H](N2C=NC3=C2N=CN=C3N)[C@H](O)[C@@H]1O>>*C(=O)[C@H](CCCC[NH3+])NC(=O)[C@@H]1CCCN1C(=O)[C@H](CO)[N+](C)(C)C.NC1=NC=NC2=C1N=CN2[C@@H]1O[C@H](CSCC[C@H]([NH3+])C(=O)[O-])[C@@H](O)[C@H]1O.[H+]
Status: approved, chemically balanced.

Literature: PMID:20668449, PMID:26543159

These participants make up RHEA:54720: N-terminal N,N-dimethyl-L-seryl-L-prolyl-L-lysyl-[protein] + S-adenosyl-L-methionine = N-terminal N,N,N-trimethyl-L-seryl-L-prolyl-L-lysyl-[protein] + S-adenosyl-L-homocysteine + H(+)
Cross-references: MetaCyc RXN-13224
Comment: RHEA:54720 part of RHEA:54724
